Organism: Homo sapiens

Regulation collected from pathway and interaction resources:
- HNF4G (Hepatocyte nuclear factor 4-gamma) acts on [this gene product] [SPIKE; PMID 8622695]
- LMAN2 (Vesicular integral-membrane protein VIP36) activates [this gene product] [SIGNOR; PMID 20477988]
- MMP11 (Stromelysin-3) acts on [this gene product] [HPRD, HPRD-phos; PMID 7523394]
- Signalling regulators without a cited paper, each acts on [this gene product]: ATM [SPIKE]
- Signalling regulators without a cited paper, each activates [this gene product]: CEBPB, FOXA1, TP73 [Wang]
- HNF1A (Hepatocyte nuclear factor 1-alpha) induces transcription of [this gene product] [ExTRI, NTNU.Curated; PMID 10330009, 2020548, 2844524, 3262058, 3263567]
- HNF4A (Hepatocyte nuclear factor 4-alpha) induces transcription of [this gene product] [ENCODE-distal, ENCODE-proximal, ExTRI, IntAct, PAZAR, DoRothEA confidence A; PMID 10330009, 9927755]
- AR (Androgen receptor) regulates transcription of [this gene product] [HTRIdb; PMID 20610535]
- CTNNB1 (Catenin beta-1) induces transcription of [this gene product] [TFactS; PMID 12782598]
- FOXM1 (Forkhead box protein M1) induces transcription of [this gene product] [ExTRI, NTNU.Curated; PMID 17526725]
- Transcription factors without a cited paper, each regulates transcription of [this gene product]: HNF4G [ENCODE-distal, ENCODE-proximal, TFe, DoRothEA confidence A]
- Cleavage at Ala374 by MMP11 [HPRD; PMID 7523394]
- Binding partners, no direction known: ADAMTS4 [HPRD, InnateDB; PMID 16099106]; CELA1 [HPRD, SPIKE; PMID 1079736, 6153632, 6191979, 16321984]; CTRB1 [HPRD, SPIKE; PMID 6983488, 16189514]; ELANE [HINT, HPRD, SPIKE; PMID 10867014, 15131125, 16321984, 17145710]; PRSS3 [HINT, HPRD; PMID 11057674, 12860985]; [this gene product] [DIP, HINT, HPRD, IntAct, Lit-BM-17; PMID 18923394, 22405009, 10543942, 10716194, 11057674, 16321984, 19232354, 20667823, 21909074, 27246852, 2785270, 32699193, 6332197, 6966283, 6976274, 6982267, 6983488]

Intercellular roles and location: ecm regulator, extracellular, intracellular, secreted, secreted peptidase inhibitor, transmembrane

Target: SERPINA1
Identifier: P01009
Protein name: Alpha-1-antitrypsin